Relations of Homo sapiens RNF157-AS1 in Comparative Toxicogenomics Database, through Pathway Commons

RNF157-AS1 is affected by S-(1,2-dichlorovinyl)-L-cysteine [PMID 35811015]; lipopolysaccharide [PMID 35811015]; trichostatin A [PMID 26272509]; valproic acid [PMID 24383497, 26272509, 28001369].